L-threonine degradation via oxydo-reductase pathway in Burkholderia orbicola (strain AU 1054)

Class: Amino-acid degradation

Sub-pathway: glycine from L-threonine
Step 1 of 2: L-threonine 3-dehydrogenase, gene tdh (Bcen_5157), UniProt Q1BK24, EC 1.1.1.103
  L-threonine + NAD(+) = (2S)-2-amino-3-oxobutanoate + NADH + H(+) [RHEA:13161]
  Cofactors: Zn(2+)
  Location: Cytoplasm
  Evidence for the pathway: by sequence model
